# CRP/FNR family transcriptional regulator, cAMP and macrophage regulator
KEGG ortholog K21884
Symbol: cmr

## Functional classification
* KEGG Orthology (KO) > Brite Hierarchies > Protein families: genetic information processing > Transcription factors
* Transcription factors > Prokaryotic type > Helix-turn-helix > CRP/FNR family

## Genes in model organisms
* Mycobacterium tuberculosis H37Rv: cmr

## Cross-references
* COG: COG0664

## References
* Stapleton MR et al. Mycobacterium tuberculosis WhiB1 represses transcription of the essential chaperonin GroEL2. Tuberculosis (Edinb) 92:328-32 (2012) PMID:22464736
